Cdh13 (MGI:MGI:99551)
Organism: Mus musculus
Type: Gene Ontology causal activity model

Annotated activities:
- Cdh13 has identical protein binding; input Cdh13 [physical interaction: PMID 15210937]
- Cdh13 has protein binding; input Adipoq [physical interaction: PMID 15210937]
Other statements:
- Cdh13 (located in external side of plasma membrane) [direct assay: PMID 15210937]
- Cdh13 (located in plasma membrane) [direct assay: PMID 12060406]